Reaction: CMP + phosphatidylethanolamine + H(+) = CDP-ethanolamine + 1,2-Diacyl-sn-glycerol
Mass and charge balanced.
Compounds:
- CMP (MNXM1103302; chebi:60377), C9H12N3O8P, charge -2, SMILES NC1=NC(=O)N([C@@H]2O[C@H](COP(=O)([O-])[O-])[C@@H](O)[C@H]2O)C=C1
- phosphatidylethanolamine (MNXM115; chebi:16038), C7H12NO8P*2, charge 0, SMILES [*]C(=O)OCC(COP(=O)(O)OCCN)OC([*])=O
- H(+) (MNXM1; mnx:PROTON), H, charge 1, SMILES [H+]
- CDP-ethanolamine (MNXM1103456; chebi:57876), C11H19N4O11P2, charge -1, SMILES NC1=NC(=O)N([C@@H]2O[C@H](COP(=O)([O-])OP(=O)([O-])OCC[NH3+])[C@@H](O)[C@H]2O)C=C1
- 1,2-Diacyl-sn-glycerol (MNXM738570; keggC:C00641), C5H6O5*2, charge 0, SMILES [*]C(=O)OCC(CO)OC([*])=O

The same reaction in each source database:
- KEGG: CDP-ethanolamine + 1,2-Diacyl-sn-glycerol <=> CMP + Phosphatidylethanolamine

Names: CDPethanolamine:1,2-diacylglycerol ethanolaminephosphotransferase; ethanolaminephosphotransferase
EC numbers: 2.7.8.1 (ethanolaminephosphotransferase)
Source identifiers: KEGG R02057
MetaNetX MNXR153166
